Type: synthetic organic

Targets:
- CB1 receptor [CNR1] (agonist, partial agonist; pKi 7.3; human; PMID 15140913)
- CB1 receptor [Cnr1] (agonist, partial agonist; pKi 7.3; rat; PMID 15140913)
- CB2 receptor [CNR2] (agonist, partial agonist; pKi 7.3; human; PMID 15140913)

Ligand: BAY-593074